Organism: Mus musculus
Source: PhosphoSitePlus regulatory sites

Modified sites with a known effect (1):
- Y91 phosphorylation: DDFRAPLyKTVEIKG | function: receptor internalization, induced; enzymatic activity, inhibited; phosphorylation; palmitoylation | process: endocytosis, induced | note: inhibits palmitoylation of CD36 further inducing phosphorylation of SYK and then VAV and JNK | PMID 32958780

Protein: Zdhhc5 (zinc finger, DHHC domain containing 5)
Protein type: EC 2.3.1.225; Membrane protein, integral; Membrane protein, multi-pass; PALMITOYLTRANSFERASE; Palmitoyltransferase; Transferase
UniProt: Q8VDZ4
